pirinixic acid (part 6 of 8)
Homo sapiens, Comparative Toxicogenomics Database, MeSH C006253

- [pirinixic acid binds to and results in increased activity of PPARA protein] which results in decreased expression of PHKG2 mRNA (PMID 19710929)
- [pirinixic acid binds to and results in increased activity of PPARA protein] which results in decreased expression of PHLDA3 mRNA (PMID 19710929)
- [pirinixic acid binds to and results in increased activity of PPARA protein] which results in increased expression of PHLPP mRNA (PMID 19710929)
- [pirinixic acid binds to and results in increased activity of PPARA protein] which results in increased expression of PHLPP2 mRNA (PMID 19710929)
- [pirinixic acid binds to and results in increased activity of PPARA protein] which results in decreased expression of PHYHD1 mRNA (PMID 19710929)
- [pirinixic acid binds to and results in increased activity of PPARA protein] which results in decreased expression of PI4K2B mRNA (PMID 19710929)
- [pirinixic acid binds to and results in increased activity of PPARA protein] which results in increased expression of PI4KB mRNA (PMID 19710929)
- [pirinixic acid binds to and results in increased activity of PPARA protein] which results in decreased expression of PIK3IP1 mRNA (PMID 19710929)
- [pirinixic acid binds to and results in increased activity of PPARA protein] which results in decreased expression of PIK3R1 mRNA (PMID 19710929)
- [pirinixic acid binds to and results in increased activity of PPARA protein] which results in decreased expression of PIN1 mRNA (PMID 19710929)
- [pirinixic acid binds to and results in increased activity of PPARA protein] which results in decreased expression of PIP4P2 mRNA (PMID 19710929)
- [pirinixic acid binds to and results in increased activity of PPARA protein] which results in increased expression of PIR mRNA (PMID 19710929)
- [pirinixic acid binds to and results in increased activity of PPARA protein] which results in increased expression of PKHD1 mRNA (PMID 19710929)
- [pirinixic acid binds to and results in increased activity of PPARA protein] which results in increased expression of PKIB mRNA (PMID 19710929)
- [pirinixic acid binds to and results in increased activity of PPARA protein] which results in decreased expression of PKLR mRNA (PMID 19710929)
- [pirinixic acid binds to and results in increased activity of PPARA protein] which results in decreased expression of PLA2G15 mRNA (PMID 19710929)
- [pirinixic acid binds to and results in increased activity of PPARA protein] which results in decreased expression of PLAG1 mRNA (PMID 19710929)
- [pirinixic acid binds to and results in increased activity of PPARA protein] which results in decreased expression of PLCD4 mRNA (PMID 19710929)
- [pirinixic acid binds to and results in increased activity of PPARA protein] which results in decreased expression of PLCG2 mRNA (PMID 19710929)
- [pirinixic acid binds to and results in increased activity of PPARA protein] which results in decreased expression of PLCL2 mRNA (PMID 19710929)
- [pirinixic acid binds to and results in increased activity of PPARA protein] which results in increased expression of PLEKHF1 mRNA (PMID 19710929)
- [pirinixic acid binds to and results in increased activity of PPARA protein] which results in decreased expression of PLEKHG4 mRNA (PMID 19710929)
- [pirinixic acid binds to and results in increased activity of PPARA protein] which results in increased expression of PLIN2 mRNA (PMID 19710929)
- [pirinixic acid binds to and results in increased activity of PPARA protein] which results in increased expression of PLIN4 mRNA (PMID 19710929)
- [pirinixic acid binds to and results in increased activity of PPARA protein] which results in decreased expression of PLK2 mRNA (PMID 19710929)
- [pirinixic acid binds to and results in increased activity of PPARA protein] which results in decreased expression of PLPPR1 mRNA (PMID 19710929)
- [pirinixic acid binds to and results in increased activity of PPARA protein] which results in increased expression of PMP22 mRNA (PMID 19710929)
- pirinixic acid inhibits the reaction [1,3-dichloro-2-propanol results in decreased expression of and results in decreased localization of PNPLA2 protein] (PMID 36805544)
- [pirinixic acid binds to and results in increased activity of PPARA protein] which results in decreased expression of PNRC1 mRNA (PMID 19710929)
- [pirinixic acid binds to and results in increased activity of PPARA protein] which results in decreased expression of PNRC2 mRNA (PMID 19710929)
- [pirinixic acid binds to and results in increased activity of PPARA protein] which results in decreased expression of POC5 mRNA (PMID 19710929)
- [pirinixic acid binds to and results in increased activity of PPARA protein] which results in increased expression of POFUT1 mRNA (PMID 19710929)
- [pirinixic acid binds to and results in increased activity of PPARA protein] which results in decreased expression of POFUT4 mRNA (PMID 19710929)
- [pirinixic acid binds to and results in increased activity of PPARA protein] which results in increased expression of POGLUT3 mRNA (PMID 19710929)
- [pirinixic acid binds to and results in increased activity of PPARA protein] which results in decreased expression of POLA2 mRNA (PMID 19710929)
- [pirinixic acid binds to and results in increased activity of PPARA protein] which results in decreased expression of POLD4 mRNA (PMID 19710929)
- [pirinixic acid binds to and results in increased activity of PPARA protein] which results in decreased expression of POLR3F mRNA (PMID 19710929)
- [pirinixic acid binds to and results in increased activity of PPARA protein] which results in decreased expression of PON1 mRNA (PMID 19710929)
- [pirinixic acid binds to and results in increased activity of PPARA protein] which results in decreased expression of PON3 mRNA (PMID 19710929)
- [pirinixic acid binds to and results in increased activity of PPARA protein] which results in increased expression of POR mRNA (PMID 19710929)
- Calcitriol promotes the reaction [pirinixic acid results in increased expression of PPARA mRNA] (PMID 19667161)
- N-(2-cyclohexyloxy-4-nitrophenyl)methanesulfonamide inhibits the reaction [pirinixic acid results in increased expression of PPARA mRNA] (PMID 11840453)
- nimesulide inhibits the reaction [pirinixic acid promotes the reaction [PPARA protein results in increased expression of PTGS2 mRNA]] (PMID 11840453)
- nimesulide inhibits the reaction [pirinixic acid results in increased expression of PPARA mRNA] (PMID 11840453)
- pirinixic acid analog binds to and affects the activity of PPARA protein (PMID 17610302)
- pirinixic acid analog binds to and results in increased activity of PPARA protein (PMID 18275039, 19686721)
- pirinixic acid binds to and results in increased activity of PPARA protein (PMID 10403814, 11139385, 12604364)
- [pirinixic acid binds to and results in increased activity of PPARA protein] which results in decreased expression of PPM1K mRNA (PMID 19710929)
- [pirinixic acid binds to and results in increased activity of PPARA protein] which results in decreased expression of PPP1R16A mRNA (PMID 19710929)
- [pirinixic acid binds to and results in increased activity of PPARA protein] which results in decreased expression of PPP1R1C mRNA (PMID 19710929)
- [pirinixic acid binds to and results in increased activity of PPARA protein] which results in decreased expression of PPP2CB mRNA (PMID 19710929)
- [pirinixic acid binds to and results in increased activity of PPARA protein] which results in decreased expression of PPP2R5D mRNA (PMID 19710929)
- [pirinixic acid binds to and results in increased activity of PPARA protein] which results in decreased expression of PRC1 mRNA (PMID 19710929)
- [pirinixic acid binds to and results in increased activity of PPARA protein] which results in decreased expression of PRELID2 mRNA (PMID 19710929)
- [pirinixic acid binds to and results in increased activity of PPARA protein] which results in decreased expression of PRKAR2B mRNA (PMID 19710929)
- [pirinixic acid binds to and results in increased activity of PPARA protein] which results in decreased expression of PRKCZ mRNA (PMID 19710929)
- [pirinixic acid binds to and results in increased activity of PPARA protein] which results in decreased expression of PRMT7 mRNA (PMID 19710929)
- [pirinixic acid binds to and results in increased activity of PPARA protein] which results in decreased expression of PROCR mRNA (PMID 19710929)
- [pirinixic acid binds to and results in increased activity of PPARA protein] which results in decreased expression of PROM1 mRNA (PMID 19710929)
- [pirinixic acid binds to and results in increased activity of PPARA protein] which results in decreased expression of PROX2 mRNA (PMID 19710929)
- [pirinixic acid binds to and results in increased activity of PPARA protein] which results in decreased expression of PRR15L mRNA (PMID 19710929)
- [pirinixic acid binds to and results in increased activity of PPARA protein] which results in decreased expression of PRSS23 mRNA (PMID 19710929)
- [pirinixic acid binds to and results in increased activity of PPARA protein] which results in decreased expression of PRSS3 mRNA (PMID 19710929)
- [pirinixic acid binds to and results in increased activity of PPARA protein] which results in decreased expression of PRTN3 mRNA (PMID 19710929)
- [pirinixic acid binds to and results in increased activity of PPARA protein] which results in decreased expression of PSD4 mRNA (PMID 19710929)
- [pirinixic acid binds to and results in increased activity of PPARA protein] which results in decreased expression of PSMC3 mRNA (PMID 19710929)
- [pirinixic acid binds to and results in increased activity of PPARA protein] which results in decreased expression of PSTK mRNA (PMID 19710929)
- [pirinixic acid binds to and results in increased activity of PPARA protein] which results in decreased expression of PSTPIP1 mRNA (PMID 19710929)
- [pirinixic acid binds to and results in increased activity of PPARA protein] which results in decreased expression of PTMS mRNA (PMID 19710929)
- [pirinixic acid binds to and results in increased activity of PPARA protein] which results in decreased expression of PTPRZ1 mRNA (PMID 19710929)
- [pirinixic acid binds to and results in increased activity of PPARA protein] which results in decreased expression of PWWP3A mRNA (PMID 19710929)
- [pirinixic acid binds to and results in increased activity of PPARA protein] which results in decreased expression of PWWP3B mRNA (PMID 19710929)
- [pirinixic acid binds to and results in increased activity of PPARA protein] which results in decreased expression of PXMP2 mRNA (PMID 19710929)
- [pirinixic acid binds to and results in increased activity of PPARA protein] which results in decreased expression of PYCARD mRNA (PMID 19710929)
- [pirinixic acid binds to and results in increased activity of PPARA protein] which results in decreased expression of PYGB mRNA (PMID 19710929)
- [pirinixic acid binds to and results in increased activity of PPARA protein] which results in decreased expression of QPCTL mRNA (PMID 19710929)
- [pirinixic acid binds to and results in increased activity of PPARA protein] which results in decreased expression of QTRT1 mRNA (PMID 19710929)
- [pirinixic acid binds to and results in increased activity of PPARA protein] which results in decreased expression of R3HCC1 mRNA (PMID 19710929)
- [pirinixic acid binds to and results in increased activity of PPARA protein] which results in decreased expression of RAB3B mRNA (PMID 19710929)
- [pirinixic acid binds to and results in increased activity of PPARA protein] which results in decreased expression of RAB5C mRNA (PMID 19710929)
- [pirinixic acid binds to and results in increased activity of PPARA protein] which results in decreased expression of RAD50 mRNA (PMID 19710929)
- [pirinixic acid binds to and results in increased activity of PPARA protein] which results in decreased expression of RAD51AP1 mRNA (PMID 19710929)
- [pirinixic acid binds to and results in increased activity of PPARA protein] which results in decreased expression of RAD54B mRNA (PMID 19710929)
- [pirinixic acid binds to and results in increased activity of PPARA protein] which results in decreased expression of RAMP1 mRNA (PMID 19710929)
- [pirinixic acid binds to and results in increased activity of PPARA protein] which results in decreased expression of RASGRP2 mRNA (PMID 19710929)
- [pirinixic acid binds to and results in increased activity of PPARA protein] which results in decreased expression of RBFOX2 mRNA (PMID 19710929)
- [pirinixic acid binds to and results in increased activity of PPARA protein] which results in decreased expression of RCAN2 mRNA (PMID 19710929)
- [pirinixic acid binds to and results in increased activity of PPARA protein] which results in decreased expression of RCN2 mRNA (PMID 19710929)
- [pirinixic acid binds to and results in increased activity of PPARA protein] which results in decreased expression of RDH12 mRNA (PMID 19710929)
- [pirinixic acid binds to and results in increased activity of PPARA protein] which results in decreased expression of RDH5 mRNA (PMID 19710929)
- [pirinixic acid binds to and results in increased activity of PPARA protein] which results in decreased expression of RETREG1 mRNA (PMID 19710929)
- [pirinixic acid binds to and results in increased activity of PPARA protein] which results in decreased expression of RFC3 mRNA (PMID 19710929)
- [pirinixic acid binds to and results in increased activity of PPARA protein] which results in decreased expression of RGL1 mRNA (PMID 19710929)
- [pirinixic acid binds to and results in increased activity of PPARA protein] which results in decreased expression of RGS14 mRNA (PMID 19710929)
- [pirinixic acid binds to and results in increased activity of PPARA protein] which results in decreased expression of RGS9 mRNA (PMID 19710929)
- [pirinixic acid binds to and results in increased activity of PPARA protein] which results in decreased expression of RHBDF2 mRNA (PMID 19710929)
- [pirinixic acid binds to and results in increased activity of PPARA protein] which results in decreased expression of RIPK3 mRNA (PMID 19710929)
- [pirinixic acid binds to and results in increased activity of PPARA protein] which results in decreased expression of RLIM mRNA (PMID 19710929)
- [pirinixic acid binds to and results in increased activity of PPARA protein] which results in decreased expression of RNASE1 mRNA (PMID 19710929)
- [pirinixic acid binds to and results in increased activity of PPARA protein] which results in decreased expression of RNASE6 mRNA (PMID 19710929)
- [pirinixic acid binds to and results in increased activity of PPARA protein] which results in decreased expression of RNASEL mRNA (PMID 19710929)
- [pirinixic acid binds to and results in increased activity of PPARA protein] which results in decreased expression of RNF103 mRNA (PMID 19710929)
- [pirinixic acid binds to and results in increased activity of PPARA protein] which results in decreased expression of RNF186 mRNA (PMID 19710929)
- [pirinixic acid binds to and results in increased activity of PPARA protein] which results in decreased expression of RNF25 mRNA (PMID 19710929)
- [pirinixic acid binds to and results in increased activity of PPARA protein] which results in decreased expression of RNH1 mRNA (PMID 19710929)
- [pirinixic acid binds to and results in increased activity of PPARA protein] which results in decreased expression of RORA mRNA (PMID 19710929)
- [pirinixic acid binds to and results in increased activity of PPARA protein] which results in decreased expression of RORB mRNA (PMID 19710929)
- [pirinixic acid binds to and results in increased activity of PPARA protein] which results in decreased expression of RRAGC mRNA (PMID 19710929)
- [pirinixic acid binds to and results in increased activity of PPARA protein] which results in decreased expression of RRAS2 mRNA (PMID 19710929)
- [pirinixic acid binds to and results in increased activity of PPARA protein] which results in decreased expression of RRP7A mRNA (PMID 19710929)
- [pirinixic acid binds to and results in increased activity of PPARA protein] which results in decreased expression of RTL5 mRNA (PMID 19710929)
- [pirinixic acid binds to and results in increased activity of PPARA protein] which results in decreased expression of RTN1 mRNA (PMID 19710929)
- [pirinixic acid binds to and results in increased activity of PPARA protein] which results in decreased expression of S100A16 mRNA (PMID 19710929)
- [pirinixic acid binds to and results in increased activity of PPARA protein] which results in decreased expression of S100A4 mRNA (PMID 19710929)
- [pirinixic acid binds to and results in increased activity of PPARA protein] which results in decreased expression of S100A5 mRNA (PMID 19710929)
- [pirinixic acid binds to and results in increased activity of PPARA protein] which results in decreased expression of S100G mRNA (PMID 19710929)
- [pirinixic acid binds to and results in increased activity of PPARA protein] which results in decreased expression of SAP30 mRNA (PMID 19710929)
- [pirinixic acid binds to and results in increased activity of PPARA protein] which results in decreased expression of SAT2 mRNA (PMID 19710929)
- [pirinixic acid binds to and results in increased activity of PPARA protein] which results in decreased expression of SCAF1 mRNA (PMID 19710929)
- [pirinixic acid binds to and results in increased activity of PPARA protein] which results in decreased expression of SCARA3 mRNA (PMID 19710929)
- [pirinixic acid binds to and results in increased activity of PPARA protein] which results in decreased expression of SCG5 mRNA (PMID 19710929)
- [pirinixic acid binds to and results in increased activity of PPARA protein] which results in decreased expression of SCN4A mRNA (PMID 19710929)
- [pirinixic acid binds to and results in increased activity of PPARA protein] which results in decreased expression of SCNN1B mRNA (PMID 19710929)
- [pirinixic acid binds to and results in increased activity of PPARA protein] which results in decreased expression of SDCCAG8 mRNA (PMID 19710929)
- [pirinixic acid binds to and results in increased activity of PPARA protein] which results in decreased expression of SEC14L2 mRNA (PMID 19710929)
- [pirinixic acid binds to and results in increased activity of PPARA protein] which results in decreased expression of SEL1L3 mRNA (PMID 19710929)
- [pirinixic acid binds to and results in increased activity of PPARA protein] which results in decreased expression of SEMA3E mRNA (PMID 19710929)
- [pirinixic acid binds to and results in increased activity of PPARA protein] which results in decreased expression of SERHL2 mRNA (PMID 19710929)
- [pirinixic acid binds to and results in increased activity of PPARA protein] which results in decreased expression of SERPINB2 mRNA (PMID 19710929)
- [pirinixic acid binds to and results in increased activity of PPARA protein] which results in decreased expression of SERPINI1 mRNA (PMID 19710929)
- [pirinixic acid binds to and results in increased activity of PPARA protein] which results in decreased expression of SESN3 mRNA (PMID 19710929)
- [pirinixic acid binds to and results in increased activity of PPARA protein] which results in decreased expression of SESTD1 mRNA (PMID 19710929)
- [pirinixic acid binds to and results in increased activity of PPARA protein] which results in decreased expression of SGCB mRNA (PMID 19710929)
- [pirinixic acid binds to and results in increased activity of PPARA protein] which results in decreased expression of SGMS2 mRNA (PMID 19710929)
- [pirinixic acid binds to and results in increased activity of PPARA protein] which results in decreased expression of SGO1 mRNA (PMID 19710929)
- [pirinixic acid binds to and results in increased activity of PPARA protein] which results in decreased expression of SH3BGRL3 mRNA (PMID 19710929)
- [pirinixic acid binds to and results in increased activity of PPARA protein] which results in decreased expression of SH3RF2 mRNA (PMID 19710929)
- [pirinixic acid binds to and results in increased activity of PPARA protein] which results in decreased expression of SHD mRNA (PMID 19710929)
- [pirinixic acid binds to and results in increased activity of PPARA protein] which results in decreased expression of SHISA4 mRNA (PMID 19710929)
- [pirinixic acid binds to and results in increased activity of PPARA protein] which results in decreased expression of SIPA1L1 mRNA (PMID 19710929)
- [pirinixic acid binds to and results in increased activity of PPARA protein] which results in decreased expression of SIPA1L2 mRNA (PMID 19710929)
- [pirinixic acid binds to and results in increased activity of PPARA protein] which results in decreased expression of SIRT2 mRNA (PMID 19710929)
- [pirinixic acid binds to and results in increased activity of PPARA protein] which results in decreased expression of SIX1 mRNA (PMID 19710929)
- [pirinixic acid binds to and results in increased activity of PPARA protein] which results in decreased expression of SLC15A1 mRNA (PMID 19710929)
- [pirinixic acid binds to and results in increased activity of PPARA protein] which results in decreased expression of SLC16A4 mRNA (PMID 19710929)
- [pirinixic acid binds to and results in increased activity of PPARA protein] which results in decreased expression of SLC16A8 mRNA (PMID 19710929)
- [pirinixic acid binds to and results in increased activity of PPARA protein] which results in decreased expression of SLC22A1 mRNA (PMID 19710929)
- [pirinixic acid binds to and results in increased activity of PPARA protein] which results in decreased expression of SLC22A4 mRNA (PMID 19710929)
- [pirinixic acid binds to and results in increased activity of PPARA protein] which results in decreased expression of SLC25A29 mRNA (PMID 19710929)
- [pirinixic acid binds to and results in increased activity of PPARA protein] which results in decreased expression of SLC25A2 mRNA (PMID 19710929)
- [pirinixic acid binds to and results in increased activity of PPARA protein] which results in decreased expression of SLC25A45 mRNA (PMID 19710929)
- [pirinixic acid binds to and results in increased activity of PPARA protein] which results in decreased expression of SLC26A2 mRNA (PMID 19710929)
- [pirinixic acid binds to and results in increased activity of PPARA protein] which results in decreased expression of SLC27A3 mRNA (PMID 19710929)
- [pirinixic acid binds to and results in increased activity of PPARA protein] which results in decreased expression of SLC2A8 mRNA (PMID 19710929)
- [pirinixic acid binds to and results in increased activity of PPARA protein] which results in decreased expression of SLC35F3 mRNA (PMID 19710929)
- [pirinixic acid binds to and results in increased activity of PPARA protein] which results in decreased expression of SLC45A1 mRNA (PMID 19710929)
- [pirinixic acid binds to and results in increased activity of PPARA protein] which results in decreased expression of SLC46A2 mRNA (PMID 19710929)
- [pirinixic acid binds to and results in increased activity of PPARA protein] which results in decreased expression of SLC4A1 mRNA (PMID 19710929)
- [pirinixic acid binds to and results in increased activity of PPARA protein] which results in decreased expression of SLC5A9 mRNA (PMID 19710929)
- [pirinixic acid binds to and results in increased activity of PPARA protein] which results in decreased expression of SLC6A2 mRNA (PMID 19710929)
- [pirinixic acid binds to and results in increased activity of PPARA protein] which results in decreased expression of SLC6A3 mRNA (PMID 19710929)
- [pirinixic acid binds to and results in increased activity of PPARA protein] which results in decreased expression of SMAGP mRNA (PMID 19710929)
- [pirinixic acid binds to and results in increased activity of PPARA protein] which results in decreased expression of SMOC1 mRNA (PMID 19710929)
- [pirinixic acid binds to and results in increased activity of PPARA protein] which results in decreased expression of SNAP47 mRNA (PMID 19710929)
- [pirinixic acid binds to and results in increased activity of PPARA protein] which results in decreased expression of SNAPIN mRNA (PMID 19710929)
- [pirinixic acid binds to and results in increased activity of PPARA protein] which results in decreased expression of SNCB mRNA (PMID 19710929)
- [pirinixic acid binds to and results in increased activity of PPARA protein] which results in decreased expression of SNIP1 mRNA (PMID 19710929)
- [pirinixic acid binds to and results in increased activity of PPARA protein] which results in decreased expression of SNN mRNA (PMID 19710929)
- [pirinixic acid binds to and results in increased activity of PPARA protein] which results in decreased expression of SNRNP35 mRNA (PMID 19710929)
- [pirinixic acid binds to and results in increased activity of PPARA protein] which results in decreased expression of SNTA1 mRNA (PMID 19710929)
- [pirinixic acid binds to and results in increased activity of PPARA protein] which results in decreased expression of SOCS3 mRNA (PMID 19710929)
- [pirinixic acid binds to and results in increased activity of PPARA protein] which results in decreased expression of SORBS3 mRNA (PMID 19710929)
- [pirinixic acid binds to and results in increased activity of PPARA protein] which results in decreased expression of SOSTDC1 mRNA (PMID 19710929)
- [pirinixic acid binds to and results in increased activity of PPARA protein] which results in decreased expression of SOX13 mRNA (PMID 19710929)
- [pirinixic acid binds to and results in increased activity of PPARA protein] which results in decreased expression of SOX4 mRNA (PMID 19710929)
- [pirinixic acid binds to and results in increased activity of PPARA protein] which results in decreased expression of SP5 mRNA (PMID 19710929)
- [pirinixic acid binds to and results in increased activity of PPARA protein] which results in decreased expression of SPAG9 mRNA (PMID 19710929)
- [pirinixic acid binds to and results in increased activity of PPARA protein] which results in decreased expression of SPARCL1 mRNA (PMID 19710929)
- [pirinixic acid binds to and results in increased activity of PPARA protein] which results in decreased expression of SPHK2 mRNA (PMID 19710929)
- [pirinixic acid binds to and results in increased activity of PPARA protein] which results in decreased expression of SPON2 mRNA (PMID 19710929)
- [pirinixic acid binds to and results in increased activity of PPARA protein] which results in decreased expression of SPP2 mRNA (PMID 19710929)
